Chorismate biosynthesis in Corynebacterium pseudotuberculosis (strain C231)

Class: Metabolic intermediate biosynthesis

Sub-pathway: chorismate from D-erythrose 4-phosphate and phosphoenolpyruvate
Step 2 of 7: 3-dehydroquinate synthase, gene aroB (CpC231_1138), UniProt P96749, EC 4.2.3.4
  7-phospho-2-dehydro-3-deoxy-D-arabino-heptonate = 3-dehydroquinate + phosphate [RHEA:21968]
  Cofactors: NAD(+), Co(2+), Zn(2+)
  Location: Cytoplasm
  Evidence for the pathway: by sequence model
Step 3 of 7: 3-dehydroquinate dehydratase, gene aroQ (CpC231_1137), UniProt P96750, EC 4.2.1.10
  3-dehydroquinate = 3-dehydroshikimate + H2O [RHEA:21096]
  Function: Catalyzes a trans-dehydration via an enolate intermediate.
